Hesperidin (part 1 of 2)
Rattus norvegicus, Comparative Toxicogenomics Database, MeSH D006569

Hesperidin results in increased expression of mRNA:
- Akt2, Eif2ak3, Nfe2l2, Nfkb1 (PMID 36966900)
- Bmp2 (PMID 21820093)

Hesperidin results in decreased expression of protein:
- Becn1, Casp3 (PMID 34748272)
- Il6, Lep (PMID 21820093)

Hesperidin results in decreased expression of mRNA:
- Atf6, Tnf (PMID 36966900)

Hesperidin results in decreased activity of protein:
- Cat (PMID 33003968)
- Mpo (PMID 31095933)

Interactions in context:
- [bisphenol A diglycidyl ether co-treated with Hesperidin] inhibits the reaction [[Sodium Fluoride results in increased abundance of Fluorides] which results in increased activity of ACHE protein] (PMID 32627286)
- Hesperidin inhibits the reaction [[Sodium Fluoride results in increased abundance of Fluorides] which results in increased activity of ACHE protein] (PMID 32627286)
- Hesperidin inhibits the reaction [[Carbon Tetrachloride co-treated with Diethylnitrosamine] results in increased expression of AFP protein] (PMID 28935427)
- Hesperidin inhibits the reaction [Diethylnitrosamine results in increased expression of AFP protein] (PMID 30779474)
- Hesperidin inhibits the reaction [Diethylnitrosamine results in increased phosphorylation of AKT1 protein] (PMID 30779474)
- Hesperidin inhibits the reaction [Sodium Fluoride results in decreased activity of AKT1 protein] (PMID 35413380)
- Hesperidin inhibits the reaction [Paclitaxel results in decreased expression of AKT2 mRNA] (PMID 36966900)
- Hesperidin inhibits the reaction [Dichlorvos results in decreased expression of ALB protein] (PMID 39733793)
- Hesperidin inhibits the reaction [abamectin results in increased expression of ATF6 mRNA] (PMID 34748272)
- Hesperidin inhibits the reaction [Paclitaxel results in increased expression of ATF6 mRNA] (PMID 36966900)
- Hesperidin inhibits the reaction [Sodium Fluoride results in increased expression of ATF6 mRNA] (PMID 35413380)
- [Hesperidin co-treated with Chlorpyrifos] results in increased expression of BAX mRNA (PMID 33908150)
- Hesperidin inhibits the reaction [2-chloro-5-nitrobenzanilide promotes the reaction [[Streptozocin co-treated with Isoproterenol] affects the expression of BAX protein]] (PMID 24954035)
- Hesperidin inhibits the reaction [abamectin results in increased expression of BAX mRNA] (PMID 34748272)
- Hesperidin inhibits the reaction [abamectin results in increased expression of BAX protein] (PMID 34748272)
- Hesperidin inhibits the reaction [Diethylhexyl Phthalate results in increased expression of BAX protein] (PMID 32050098)
- Hesperidin inhibits the reaction [Paclitaxel results in increased expression of BAX mRNA] (PMID 35921949, 36966900)
- Hesperidin inhibits the reaction [Paclitaxel results in increased expression of BAX protein] (PMID 35921949, 36966900)
- Hesperidin inhibits the reaction [Sodium Fluoride results in increased expression of BAX mRNA] (PMID 35413380)
- Hesperidin inhibits the reaction [[Streptozocin co-treated with Isoproterenol] affects the expression of BAX protein] (PMID 24954035)
- [Hesperidin co-treated with Chlorpyrifos] results in decreased expression of BCL2 mRNA (PMID 33908150)
- Hesperidin inhibits the reaction [2-chloro-5-nitrobenzanilide promotes the reaction [[Streptozocin co-treated with Isoproterenol] affects the expression of BCL2 protein]] (PMID 24954035)
- Hesperidin inhibits the reaction [abamectin results in decreased expression of BCL2 mRNA] (PMID 34748272)
- Hesperidin inhibits the reaction [abamectin results in decreased expression of BCL2 protein] (PMID 34748272)
- Hesperidin inhibits the reaction [Acetaminophen results in decreased expression of BCL2 mRNA] (PMID 22093918)
- Hesperidin inhibits the reaction [Acetaminophen results in decreased expression of BCL2 protein] (PMID 22093918)
- Hesperidin inhibits the reaction [Diethylhexyl Phthalate results in decreased expression of BCL2 protein] (PMID 32050098)
- Hesperidin inhibits the reaction [Finasteride results in decreased expression of BCL2 mRNA] (PMID 38216069)
- Hesperidin inhibits the reaction [Isoproterenol results in decreased expression of BCL2 protein] (PMID 30623541)
- Hesperidin inhibits the reaction [Paclitaxel results in decreased expression of BCL2 mRNA] (PMID 35921949, 36966900)
- Hesperidin inhibits the reaction [Paclitaxel results in decreased expression of BCL2 protein] (PMID 35921949, 36966900)
- Hesperidin inhibits the reaction [Sodium Fluoride results in decreased expression of BCL2 mRNA] (PMID 35413380)
- Hesperidin inhibits the reaction [[Streptozocin co-treated with Isoproterenol] affects the expression of BCL2 protein] (PMID 24954035)
- Hesperidin inhibits the reaction [abamectin results in increased expression of BECN1 protein] (PMID 34748272)
- Hesperidin inhibits the reaction [Chlorpyrifos results in increased expression of BECN1 protein] (PMID 33908150)
- Hesperidin inhibits the reaction [Sodium Fluoride results in increased expression of BECN1 protein] (PMID 35413380)
- [Hesperidin co-treated with Chlorpyrifos] results in increased expression of CASP3 mRNA (PMID 33908150)
- Hesperidin inhibits the reaction [abamectin results in increased expression of CASP3 mRNA] (PMID 34748272)
- Hesperidin inhibits the reaction [abamectin results in increased expression of CASP3 protein] (PMID 34748272)
- Hesperidin inhibits the reaction [Acetaminophen results in increased expression of CASP3 mRNA] (PMID 22093918)
- Hesperidin inhibits the reaction [Acetaminophen results in increased expression of CASP3 protein] (PMID 22093918)
- Hesperidin inhibits the reaction [Dichlorvos results in increased expression of CASP3 mRNA] (PMID 39733793)
- Hesperidin inhibits the reaction [Finasteride results in increased expression of CASP3 mRNA] (PMID 38216069)
- Hesperidin inhibits the reaction [Isoproterenol results in increased expression of CASP3 protein] (PMID 30623541)
- Hesperidin inhibits the reaction [Paclitaxel results in increased expression of CASP3 mRNA] (PMID 35921949, 36966900)
- Hesperidin inhibits the reaction [Paclitaxel results in increased expression of CASP3 protein] (PMID 35921949, 36966900)
- Hesperidin inhibits the reaction [sodium arsenite results in increased activity of CASP3 protein] (PMID 30066062)
- Hesperidin inhibits the reaction [Sodium Fluoride results in increased expression of CASP3 mRNA] (PMID 35413380)
- Hesperidin promotes the reaction [Diethylnitrosamine results in increased expression of CASP3 protein] (PMID 30779474)
- Hesperidin inhibits the reaction [Acetaminophen results in increased expression of CASP9 mRNA] (PMID 22093918)
- Hesperidin inhibits the reaction [Acetaminophen results in increased expression of CASP9 protein] (PMID 22093918)
- Hesperidin inhibits the reaction [abamectin results in decreased activity of CAT protein] (PMID 34748272)
- Hesperidin inhibits the reaction [Acetaminophen results in decreased activity of CAT protein] (PMID 22093918)
- Hesperidin inhibits the reaction [Acetic Acid results in increased activity of CAT protein] (PMID 31095933)
- Hesperidin inhibits the reaction [Chlorpyrifos results in decreased activity of CAT protein] (PMID 33908150)
- Hesperidin inhibits the reaction [Dichlorvos results in decreased activity of CAT protein] (PMID 39733793)
- Hesperidin inhibits the reaction [Diethylhexyl Phthalate results in decreased expression of CAT protein] (PMID 32050098)
- Hesperidin inhibits the reaction [[Diethylnitrosamine co-treated with ferric nitrilotriacetate] results in decreased activity of CAT protein] (PMID 30098279)
- Hesperidin inhibits the reaction [Diethylnitrosamine results in decreased activity of CAT protein] (PMID 30779474)
- Hesperidin inhibits the reaction [Finasteride results in decreased activity of CAT protein] (PMID 33003968)
- Hesperidin inhibits the reaction [Isoproterenol results in decreased expression of CAT protein] (PMID 30623541)
- Hesperidin inhibits the reaction [Paclitaxel results in decreased activity of CAT protein] (PMID 36966900)
- Hesperidin inhibits the reaction [sodium arsenite results in decreased activity of CAT protein] (PMID 30066062)
- Hesperidin inhibits the reaction [Sodium Fluoride results in decreased activity of CAT protein] (PMID 35413380)
- Hesperidin inhibits the reaction [Dextran Sulfate results in increased expression of CCL3 protein] (PMID 30811821)
- Hesperidin inhibits the reaction [Ethanol results in increased expression of CCL3 protein] (PMID 30368987)
- Hesperidin inhibits the reaction [Diethylnitrosamine results in increased expression of CDK2 protein] (PMID 30779474)
- Hesperidin inhibits the reaction [abamectin results in increased expression of EIF2AK3 mRNA] (PMID 34748272)
- Hesperidin inhibits the reaction [Paclitaxel results in increased expression of EIF2AK3 mRNA] (PMID 36966900)
- Hesperidin inhibits the reaction [Sodium Fluoride results in increased expression of EIF2AK3 mRNA] (PMID 35413380)
- Hesperidin inhibits the reaction [abamectin results in increased expression of ERN1 mRNA] (PMID 34748272)
- Hesperidin inhibits the reaction [Paclitaxel results in increased expression of ERN1 mRNA] (PMID 36966900)
- Hesperidin inhibits the reaction [Sodium Fluoride results in increased expression of ERN1 mRNA] (PMID 35413380)
- Hesperidin inhibits the reaction [Diethylhexyl Phthalate results in increased secretion of FABP9 protein] (PMID 32050098)
- Hesperidin inhibits the reaction [Streptozocin results in decreased activity of G6PC3 protein] (PMID 31345080)
- Hesperidin inhibits the reaction [Streptozocin results in decreased activity of G6PD protein] (PMID 31345080)
- Hesperidin inhibits the reaction [Chlorpyrifos results in increased activity of GPT protein] (PMID 33908150)
- Hesperidin inhibits the reaction [Dichlorvos results in increased activity of GPT protein] (PMID 39733793)
- Hesperidin inhibits the reaction [Diethylnitrosamine results in increased activity of GPT protein] (PMID 30779474)
- Hesperidin inhibits the reaction [sodium arsenite results in increased activity of GPT protein] (PMID 30066062)
- Hesperidin inhibits the reaction [Acetaminophen results in decreased activity of GSR protein] (PMID 22093918)
- Hesperidin inhibits the reaction [[Diethylnitrosamine co-treated with ferric nitrilotriacetate] results in decreased activity of GSR protein] (PMID 30098279)
- Hesperidin inhibits the reaction [Acetaminophen results in increased expression of HAVCR1 mRNA] (PMID 22093918)
- Hesperidin inhibits the reaction [Acetaminophen results in increased expression of HAVCR1 protein] (PMID 22093918)
- Hesperidin inhibits the reaction [[Diethylnitrosamine co-treated with ferric nitrilotriacetate] results in increased secretion of HAVCR1 protein] (PMID 30098279)
- Hesperidin inhibits the reaction [Dichlorvos results in decreased activity of HMGCR protein] (PMID 39733793)
- Hesperidin inhibits the reaction [abamectin results in decreased expression of HMOX1 mRNA] (PMID 34748272)
- Hesperidin inhibits the reaction [[Carbon Tetrachloride co-treated with Diethylnitrosamine] results in decreased expression of HMOX1 protein] (PMID 28935427)
- Hesperidin inhibits the reaction [Diethylhexyl Phthalate results in decreased expression of HMOX1 protein] (PMID 32050098)
- Hesperidin inhibits the reaction [Paclitaxel results in decreased expression of HMOX1 mRNA] (PMID 35921949, 36966900)
- Hesperidin inhibits the reaction [Diethylhexyl Phthalate results in decreased expression of HSD3B1 protein] (PMID 32050098)
- Hesperidin inhibits the reaction [abamectin results in increased expression of HSPA5 mRNA] (PMID 34748272)
- Hesperidin inhibits the reaction [Paclitaxel results in increased expression of HSPA5 mRNA] (PMID 36966900)
- Hesperidin inhibits the reaction [Sodium Fluoride results in increased expression of HSPA5 mRNA] (PMID 35413380)
- Hesperidin inhibits the reaction [Dichlorvos results in decreased expression of IL10 mRNA] (PMID 39733793)
- Hesperidin inhibits the reaction [abamectin results in increased expression of IL1B mRNA] (PMID 34748272)
- Hesperidin inhibits the reaction [Chlorpyrifos results in increased expression of IL1B protein] (PMID 33908150)
- Hesperidin inhibits the reaction [Paclitaxel results in increased expression of IL1B mRNA] (PMID 35921949, 36966900)
- Hesperidin inhibits the reaction [Paclitaxel results in increased expression of IL1B protein] (PMID 36966900)
- Hesperidin inhibits the reaction [sodium arsenite results in increased expression of IL1B protein] (PMID 30066062)
- Hesperidin inhibits the reaction [Sodium Fluoride results in increased expression of IL1B protein] (PMID 35413380)
- Hesperidin inhibits the reaction [abamectin results in increased expression of IL6 mRNA] (PMID 34748272)
- Hesperidin inhibits the reaction [Isoproterenol results in increased expression of IL6 protein] (PMID 30623541)
- Hesperidin inhibits the reaction [Paclitaxel results in increased expression of IL6 mRNA] (PMID 35921949)
- Hesperidin inhibits the reaction [sodium arsenite results in increased expression of IL6 protein] (PMID 30066062)
- [naringin co-treated with Hesperidin] results in decreased expression of IL6 protein (PMID 21820093)
- Hesperidin inhibits the reaction [abamectin results in increased expression of JAK2 mRNA] (PMID 34748272)
- [naringin co-treated with Hesperidin] results in decreased expression of LEP protein (PMID 21820093)
- Hesperidin inhibits the reaction [abamectin results in increased expression of MAP1LC3A mRNA] (PMID 34748272)
- Hesperidin inhibits the reaction [Paclitaxel results in increased expression of MAP1LC3A mRNA] (PMID 35921949)
- Hesperidin inhibits the reaction [Sodium Fluoride results in increased expression of MAP1LC3A protein] (PMID 35413380)
- Hesperidin inhibits the reaction [abamectin results in increased expression of MAP1LC3B mRNA] (PMID 34748272)
- Hesperidin inhibits the reaction [Paclitaxel results in increased expression of MAP1LC3B mRNA] (PMID 35921949)
- Hesperidin inhibits the reaction [Sodium Fluoride results in increased expression of MAP1LC3B protein] (PMID 35413380)
- Hesperidin inhibits the reaction [abamectin results in increased expression of MAPK14 mRNA] (PMID 34748272)
- Hesperidin inhibits the reaction [Chlorpyrifos results in increased expression of MAPK14 protein] (PMID 33908150)
- Hesperidin inhibits the reaction [Paclitaxel results in increased expression of MAPK14 mRNA] (PMID 35921949)
- Hesperidin inhibits the reaction [Diethylhexyl Phthalate results in decreased expression of MIR126B mRNA] (PMID 32050098)
- Hesperidin inhibits the reaction [Diethylhexyl Phthalate results in increased expression of MIR181A2 mRNA] (PMID 32050098)
- Hesperidin inhibits the reaction [Paclitaxel results in increased expression of MMP2 mRNA] (PMID 35921949)
- Hesperidin inhibits the reaction [Paclitaxel results in increased expression of MMP9 mRNA] (PMID 35921949)
- Hesperidin inhibits the reaction [Acetic Acid results in increased activity of MPO protein] (PMID 31095933)
- Hesperidin inhibits the reaction [Sodium Fluoride results in decreased expression of MTOR protein] (PMID 35413380)
- Hesperidin inhibits the reaction [abamectin results in decreased expression of NFE2L2 mRNA] (PMID 34748272)
- Hesperidin inhibits the reaction [[Carbon Tetrachloride co-treated with Diethylnitrosamine] results in decreased expression of NFE2L2 mRNA] (PMID 28935427)
- Hesperidin inhibits the reaction [[Carbon Tetrachloride co-treated with Diethylnitrosamine] results in decreased expression of NFE2L2 protein] (PMID 28935427)
- Hesperidin inhibits the reaction [Diethylhexyl Phthalate results in decreased expression of NFE2L2 protein] (PMID 32050098)
- Hesperidin inhibits the reaction [Paclitaxel results in decreased expression of NFE2L2 mRNA] (PMID 35921949, 36966900)
- Hesperidin inhibits the reaction [abamectin results in increased expression of NFKB1 mRNA] (PMID 34748272)
- Hesperidin inhibits the reaction [Acetaminophen results in increased expression of NFKB1 mRNA] (PMID 22093918)
- Hesperidin inhibits the reaction [Paclitaxel results in increased expression of NFKB1 mRNA] (PMID 35921949, 36966900)
- Hesperidin inhibits the reaction [Acetaminophen results in increased expression of NOS2 mRNA] (PMID 22093918)
- Hesperidin inhibits the reaction [Acetaminophen results in increased expression of NOS2 protein] (PMID 22093918)
- Hesperidin inhibits the reaction [Chlorpyrifos results in increased expression of NOS2 protein] (PMID 33908150)
- [Hesperidin co-treated with Chlorpyrifos] results in increased expression of PARP1 mRNA (PMID 33908150)
- [Hesperidin co-treated with Chlorpyrifos] results in increased expression of PARP1 protein (PMID 33908150)
- Hesperidin inhibits the reaction [Ethanol results in increased activity of PARP1 protein] (PMID 30368987)
- Hesperidin inhibits the reaction [[Carbon Tetrachloride co-treated with Diethylnitrosamine] results in increased expression of PCNA protein] (PMID 28935427)
- Hesperidin inhibits the reaction [Diethylnitrosamine results in increased expression of PIK3R1 protein] (PMID 30779474)
- Hesperidin inhibits the reaction [2-chloro-5-nitrobenzanilide promotes the reaction [[Streptozocin co-treated with Isoproterenol] affects the expression of PPARG protein]] (PMID 24954035)
- Hesperidin inhibits the reaction [[Carbon Tetrachloride co-treated with Diethylnitrosamine] results in decreased expression of PPARG mRNA] (PMID 28935427)
- Hesperidin inhibits the reaction [[Carbon Tetrachloride co-treated with Diethylnitrosamine] results in decreased expression of PPARG protein] (PMID 28935427)
- Hesperidin inhibits the reaction [Isoproterenol results in decreased expression of PPARG protein] (PMID 30623541)
- Hesperidin inhibits the reaction [[Streptozocin co-treated with Isoproterenol] affects the expression of PPARG protein] (PMID 24954035)
- Hesperidin inhibits the reaction [Dextran Sulfate results in decreased expression of PPARGC1A protein] (PMID 30811821)
- Hesperidin inhibits the reaction [Ethanol results in decreased expression of PPARGC1A protein] (PMID 30368987)
- Hesperidin inhibits the reaction [Chlorpyrifos results in increased expression of PTGS2 protein] (PMID 33908150)
- Hesperidin inhibits the reaction [[Diethylnitrosamine co-treated with ferric nitrilotriacetate] results in increased expression of PTGS2 protein] (PMID 30098279)
- Hesperidin inhibits the reaction [Dichlorvos results in increased expression of RELA mRNA] (PMID 39733793)
- Hesperidin inhibits the reaction [Isoproterenol results in increased expression of RELA protein] (PMID 30623541)
- Hesperidin inhibits the reaction [Dextran Sulfate results in increased expression of SGPP2 mRNA] (PMID 30811821)
- Hesperidin inhibits the reaction [Diethylhexyl Phthalate results in decreased expression of SIRT1 mRNA] (PMID 32050098)
- Hesperidin inhibits the reaction [Diethylhexyl Phthalate results in decreased expression of SIRT1 protein] (PMID 32050098)
- Hesperidin inhibits the reaction [Diethylhexyl Phthalate results in decreased expression of SOD2 mRNA] (PMID 32050098)
- Hesperidin inhibits the reaction [Diethylhexyl Phthalate results in decreased expression of SOD2 protein] (PMID 32050098)
- Hesperidin inhibits the reaction [Dextran Sulfate results in increased expression of SPHK1 protein] (PMID 30811821)
- Hesperidin inhibits the reaction [abamectin results in increased expression of STAT3 mRNA] (PMID 34748272)
- Hesperidin inhibits the reaction [Ethanol results in decreased expression of TFEB mRNA] (PMID 30368987)
- Hesperidin inhibits the reaction [Ethanol results in increased expression of TNC protein] (PMID 30368987)
- Hesperidin inhibits the reaction [abamectin results in increased expression of TNF mRNA] (PMID 34748272)
- Hesperidin inhibits the reaction [[Carbon Tetrachloride co-treated with Diethylnitrosamine] results in increased expression of TNF protein] (PMID 28935427)
- Hesperidin inhibits the reaction [Chlorpyrifos results in increased expression of TNF protein] (PMID 33908150)
- Hesperidin inhibits the reaction [Isoproterenol results in increased expression of TNF protein] (PMID 30623541)
- Hesperidin inhibits the reaction [Paclitaxel results in increased expression of TNF mRNA] (PMID 35921949, 36966900)
- Hesperidin inhibits the reaction [Paclitaxel results in increased expression of TNF protein] (PMID 36966900)
- Hesperidin inhibits the reaction [sodium arsenite results in increased expression of TNF protein] (PMID 30066062)
- Hesperidin inhibits the reaction [Sodium Fluoride results in increased expression of TNF protein] (PMID 35413380)
- Hesperidin inhibits the reaction [sodium arsenite results in increased expression of TP53 protein] (PMID 30066062)
- [Hesperidin co-treated with Chlorpyrifos] results in increased expression of VEGFA protein (PMID 33908150)

Effects on cell and tissue processes:
- Hesperidin inhibits the reaction [Finasteride results in decreased acid phosphatase activity], in Testis (PMID 33003968)
- Hesperidin results in decreased acid phosphatase activity, in Testis (PMID 33003968)
- Hesperidin inhibits the reaction [Chlorpyrifos results in increased alkaline phosphatase activity], in Serum (PMID 33908150)
- Hesperidin inhibits the reaction [Dichlorvos results in decreased alkaline phosphatase activity], in Liver (PMID 39733793)
- Hesperidin inhibits the reaction [Dichlorvos results in increased alkaline phosphatase activity], in Plasma (PMID 39733793)
- Hesperidin inhibits the reaction [Diethylnitrosamine results in increased alkaline phosphatase activity], in Serum (PMID 30779474)
- Hesperidin inhibits the reaction [Finasteride results in decreased alkaline phosphatase activity], in Testis (PMID 33003968)
- Hesperidin results in decreased alkaline phosphatase activity, in Testis (PMID 33003968)
- Hesperidin inhibits the reaction [[Dichlorvos affects calcium ion homeostasis] which results in increased abundance of Calcium], in Liver (PMID 39733793)
- Hesperidin inhibits the reaction [[Dichlorvos results in decreased catalase activity] which results in decreased activity of CAT protein], in Liver (PMID 39733793)
- Hesperidin inhibits the reaction [Paclitaxel results in decreased cell division], in Testis (PMID 36966900)
- Hesperidin inhibits the reaction [Ethanol results in decreased cell redox homeostasis], in Heart (PMID 30368987)
- Hesperidin inhibits the reaction [[Ethanol results in decreased cell redox homeostasis] which results in decreased abundance of Antioxidants], in Heart (PMID 30368987)
- Hesperidin inhibits the reaction [[Streptozocin co-treated with Isoproterenol] affects cellular lipid catabolic process], in Myocardium (PMID 24954035)
- Hesperidin inhibits the reaction [[Chlorpyrifos results in increased cellular response to DNA damage stimulus] which results in increased abundance of 8-Hydroxy-2'-Deoxyguanosine], in Kidney (PMID 33908150)
- Hesperidin inhibits the reaction [[Chlorpyrifos results in increased cellular response to DNA damage stimulus] which results in increased abundance of 8-Hydroxy-2'-Deoxyguanosine], in Hepatocytes (PMID 33908150)
- Hesperidin inhibits the reaction [[sodium arsenite affects cellular response to DNA damage stimulus] which results in increased abundance of 8-Hydroxy-2'-Deoxyguanosine], in Kidney (PMID 30066062)
- Hesperidin inhibits the reaction [[sodium arsenite affects cellular response to DNA damage stimulus] which results in increased abundance of 8-Hydroxy-2'-Deoxyguanosine], in Liver (PMID 30066062)
- Hesperidin inhibits the reaction [[Dichlorvos affects chloride ion homeostasis] which results in increased abundance of Chlorides], in Liver (PMID 39733793)
- Hesperidin results in decreased cholesterol biosynthetic process, in Plasma (PMID 21820093)
- Hesperidin inhibits the reaction [[Dichlorvos affects cholesterol metabolic process] which results in increased abundance of Cholesterol], in Liver (PMID 39733793)
- Hesperidin inhibits the reaction [[Chlorpyrifos affects creatinine metabolic process] which results in increased abundance of Creatinine], in Serum (PMID 33908150)
- Hesperidin inhibits the reaction [[Diethylnitrosamine co-treated with ferric nitrilotriacetate] results in decreased creatinine metabolic process], in Serum (PMID 30098279)
